Organism: Methanosphaera stadtmanae (strain ATCC 43021 / DSM 3091 / JCM 11832 / MCB-3)

Sub-pathway: (R)-mevalonate from acetyl-CoA
Step 2 of 3: Hydroxymethylglutaryl-CoA synthase, gene Msp_0117, UniProt Q2NHU7, EC 2.3.3.10
  acetoacetyl-CoA + acetyl-CoA + H2O => (3S)-3-hydroxy-3-methylglutaryl-CoA + CoA + H(+) [RHEA:10188]
  Evidence for the pathway: by sequence model

Pathway: (R)-mevalonate biosynthesis (metabolic intermediate biosynthesis) in Methanosphaera stadtmanae (strain ATCC 43021 / DSM 3091 / JCM 11832 / MCB-3).
